Kinetic measurements of one enzymatic reaction
Azospirillum brasilense: pyrroline-2-carboxylate reductase (EC 1.5.1.1).
  - forward direction; rate law Michaelis-Menten; recombinant; pH 10.5, 30 °C; kcat 4.233 ± 0.05 s^-1, kcat/Km(L-Proline) 1060 ± 35 M^-1 s^-1, concentration(NAD+) 0.0015 M, concentration(L-Proline) 0 to 0.01 M, Km(L-Proline) 0.00399 ± 0.00018 M
Azospirillum brasilense: pyrroline-2-carboxylate reductase (EC 1.5.1.1), lhpI (V5YW53). Source: Identification and characterization of trans-3-hydroxy-l-proline dehydratase and Δ(1)-pyrroline-2-carboxylate reductase involved in trans-3-hydroxy-l-proline metabolism of bacteria (PMID 24649405).
  - reverse direction; rate law Michaelis-Menten; recombinant; pH 6.5, 30 °C; concentration(1-Pyrroline-2-carboxylate) 0 to 0.01 M, Km(1-Pyrroline-2-carboxylate) 0.000837 ± 8e-05 M, kcat 615 ± 40 s^-1, concentration(NADH) 0.00015 M, kcat/Km(1-Pyrroline-2-carboxylate) 7.35e+05 ± 2.333e+04 M^-1 s^-1
Bacillus cereus: 1-pyrroline-2-carboxylate reductase [NAD(P)H] (EC 1.5.1.49), arcB (Q63FA5). Source: Prediction and characterization of enzymatic activities guided by sequence similarity and genome neighborhood networks (PMID 24980702).
  - reverse direction; recombinant; pH 7.6, 25 °C; Km(1-Pyrroline-2-carboxylate) 0.0049 ± 0.002 M, concentration(NADH) 0.00016 M, kcat/Km(1-Pyrroline-2-carboxylate) 180 M^-1 s^-1, kcat 0.87 ± 0.1 s^-1
Bacillus cereus: 1-pyrroline-2-carboxylate reductase [NAD(P)H] (EC 1.5.1.49), BCE_0995 (Q73CR9). Source: Prediction and characterization of enzymatic activities guided by sequence similarity and genome neighborhood networks (PMID 24980702).
  - reverse direction; recombinant; pH 7.6, 25 °C; Km(1-Pyrroline-2-carboxylate) 0.0076 ± 0.003 M, kcat 2.1 ± 0.3 s^-1, concentration(NADH) 0.00016 M, kcat/Km(1-Pyrroline-2-carboxylate) 270 M^-1 s^-1
Bacillus cereus: 1-pyrroline-2-carboxylate reductase [NAD(P)H] (EC 1.5.1.49), BC_0906 (Q81HB0). Source: Prediction and characterization of enzymatic activities guided by sequence similarity and genome neighborhood networks (PMID 24980702).
  - reverse direction; recombinant; pH 7.6, 25 °C; kcat/Km(1-Pyrroline-2-carboxylate) 1800 M^-1 s^-1, concentration(NADH) 0.00016 M, kcat 19 ± 1 s^-1, Km(1-Pyrroline-2-carboxylate) 0.011 ± 0.002 M
Bacillus thuringiensis: 1-pyrroline-2-carboxylate reductase [NAD(P)H] (EC 1.5.1.49), arcB (Q6HMS8). Source: Prediction and characterization of enzymatic activities guided by sequence similarity and genome neighborhood networks (PMID 24980702).
  - reverse direction; recombinant; pH 7.6, 25 °C; kcat 2.1 ± 0.4 s^-1, Km(1-Pyrroline-2-carboxylate) 0.018 ± 0.006 M, concentration(NADH) 0.00016 M, kcat/Km(1-Pyrroline-2-carboxylate) 120 M^-1 s^-1
Burkholderia ambifaria: 1-pyrroline-2-carboxylate reductase [NAD(P)H] (EC 1.5.1.49), Bamb_3766 (Q0B953). Source: Prediction and characterization of enzymatic activities guided by sequence similarity and genome neighborhood networks (PMID 24980702).
  - reverse direction; recombinant; pH 7.6, 25 °C; Km(1-Pyrroline-2-carboxylate) 0.0073 ± 0.003 M, kcat 41 ± 6 s^-1, concentration(NADH) 0.00016 M, kcat/Km(1-Pyrroline-2-carboxylate) 5700 M^-1 s^-1
Burkholderia pseudomallei: 1-pyrroline-2-carboxylate reductase [NAD(P)H] (EC 1.5.1.49), Q3JFG0. Source: Prediction and characterization of enzymatic activities guided by sequence similarity and genome neighborhood networks (PMID 24980702).
  - reverse direction; recombinant; pH 7.6, 25 °C; kcat/Km(1-Pyrroline-2-carboxylate) 190 M^-1 s^-1, Km(1-Pyrroline-2-carboxylate) 0.031 ± 0.013 M, kcat 6 ± 1 s^-1, concentration(NADH) 0.00016 M
Burkholderia thailandensis: 1-pyrroline-2-carboxylate reductase [NAD(P)H] (EC 1.5.1.49), BTH_II1457 (Q2T596). Source: Prediction and characterization of enzymatic activities guided by sequence similarity and genome neighborhood networks (PMID 24980702).
  - reverse direction; recombinant; pH 7.6, 25 °C; Km(1-Pyrroline-2-carboxylate) 0.032 ± 0.007 M, concentration(NADH) 0.00016 M, kcat 203 ± 23 s^-1, kcat/Km(1-Pyrroline-2-carboxylate) 6400 M^-1 s^-1
Colwellia psychrerythraea: 1-pyrroline-2-carboxylate reductase [NAD(P)H] (EC 1.5.1.49).
  - reverse direction; rate law Michaelis-Menten; recombinant; pH 6.5, 30 °C; concentration(NADH) 0.00015 M, concentration(1-Pyrroline-2-carboxylate) 0 to 0.01 M, Km(1-Pyrroline-2-carboxylate) 0.00279 ± 0.00042 M, kcat 10.35 ± 0.5667 s^-1, kcat/Km(1-Pyrroline-2-carboxylate) 3750 ± 400 M^-1 s^-1
  - forward direction; rate law Michaelis-Menten; recombinant; pH 10.5, 30 °C; concentration(L-Proline) 0 to 0.01 M, kcat/Km(L-Proline) 0.37 ± 0.006667 M^-1 s^-1, concentration(NAD+) 0.0015 M, kcat 0.006917 ± 0.001283 s^-1, Km(L-Proline) 0.0188 ± 0.0038 M
Colwellia psychrerythraea: 1-pyrroline-2-carboxylate reductase [NAD(P)H] (EC 1.5.1.49), lhpI (Q485R8). Source: Prediction and characterization of enzymatic activities guided by sequence similarity and genome neighborhood networks (PMID 24980702).
  - reverse direction
  values for wildtype, pH 7.6, 25.0 °C: kcat/Km(1-Pyrroline-2-carboxylate) 170 M^-1 s^-1
Paracoccus denitrificans: 1-pyrroline-2-carboxylate reductase [NAD(P)H] (EC 1.5.1.49), Pden_1185 (A1B196). Source: Prediction and characterization of enzymatic activities guided by sequence similarity and genome neighborhood networks (PMID 24980702).
  - reverse direction; recombinant; pH 7.6, 25 °C; kcat 81 ± 20 s^-1, kcat/Km(1-Pyrroline-2-carboxylate) 5100 M^-1 s^-1, Km(1-Pyrroline-2-carboxylate) 0.016 ± 0.006 M, concentration(NADH) 0.00016 M
Rhodobacter sphaeroides: 1-pyrroline-2-carboxylate reductase [NAD(P)H] (EC 1.5.1.49), RSP_0854 (Q3IZJ8). Source: Prediction and characterization of enzymatic activities guided by sequence similarity and genome neighborhood networks (PMID 24980702).
  - reverse direction; recombinant; pH 7.6, 25 °C; kcat 12 s^-1, concentration(NADH) 0.00016 M
Roseobacter denitrificans: 1-pyrroline-2-carboxylate reductase [NAD(P)H] (EC 1.5.1.49), RD1_0323 (Q16D96). Source: Prediction and characterization of enzymatic activities guided by sequence similarity and genome neighborhood networks (PMID 24980702).
  - reverse direction; recombinant; pH 7.6, 25 °C; Km(1-Pyrroline-2-carboxylate) 0.011 ± 0.003 M, concentration(NADH) 0.00016 M, kcat 3.7 ± 0.4 s^-1, kcat/Km(1-Pyrroline-2-carboxylate) 320 M^-1 s^-1
Shewanella loihica: 1-pyrroline-2-carboxylate reductase [NAD(P)H] (EC 1.5.1.49), Shew_2955 (A3QH73). Source: Prediction and characterization of enzymatic activities guided by sequence similarity and genome neighborhood networks (PMID 24980702).
  - reverse direction; recombinant; pH 7.6, 25 °C; kcat/Km(1-Pyrroline-2-carboxylate) 14 M^-1 s^-1, Km(1-Pyrroline-2-carboxylate) 0.026 ± 0.01 M, kcat 0.37 ± 0.1 s^-1, concentration(NADH) 0.00016 M
Silicibacter pomeroyi: 1-pyrroline-2-carboxylate reductase [NAD(P)H] (EC 1.5.1.49), SPO3821 (Q5LLV0). Source: Prediction and characterization of enzymatic activities guided by sequence similarity and genome neighborhood networks (PMID 24980702).
  - reverse direction
  values for wildtype, pH 7.6, 25.0 °C: kcat/Km(1-Pyrroline-2-carboxylate) 840 M^-1 s^-1
Sulfitobacter sp.: 1-pyrroline-2-carboxylate reductase [NAD(P)H] (EC 1.5.1.49). Source: Prediction and characterization of enzymatic activities guided by sequence similarity and genome neighborhood networks (PMID 24980702).
  - reverse direction; recombinant; pH 7.6, 25 °C; kcat 8.2 ± 4 s^-1, kcat/Km(1-Pyrroline-2-carboxylate) 110 M^-1 s^-1, concentration(NADH) 0.00016 M, Km(1-Pyrroline-2-carboxylate) 0.073 ± 0.05 M

Reaction: NAD+ + L-Proline <-> NADH + H+ + 1-Pyrroline-2-carboxylate (SABIO-RK)